Type: inorganic

Targets:
1. Kir3.1 [KCNJ3] (activator, agonist; pEC50 1.4-1.6; human; PMID 10085101)
2. Kir3.2 [KCNJ6] (activator, agonist; pEC50 1.6; human; PMID 10085101)
3. Kir3.4 [KCNJ5] (activator, agonist; pEC50 1.4; human; PMID 8923264)
4. KNa1.1 [Kcnt1] (activator, agonist; rat; PMID 12628167)
5. KNa1.2 [Kcnt2] (activator, agonist; rat; PMID 14684870)
6. Kv2.1 [Kcnb1] (channel blocker, pore blocker; pIC50 1.6; rat; PMID 8189205)
7. TRPM3 [TRPM3] (channel blocker, non-selective; human; TRPM3α2 only)

Ligand: Na+